L-arginine biosynthesis in Methanosarcina mazei (strain ATCC BAA-159 / DSM 3647 / Goe1 / Go1 / JCM 11833 / OCM 88) (Methanosarcina frisia)

Class: Amino-acid biosynthesis

Sub-pathway: L-ornithine and N-acetyl-L-glutamate from L-glutamate and N(2)-acetyl-L-ornithine (cyclic)
Step 1 of 1: Glutamate N-acetyltransferase, gene argJ (MM_0474), UniProt Q8PZL8, EC 2.3.1.35
  N(2)-acetyl-L-ornithine + L-glutamate = N-acetyl-L-glutamate + L-ornithine [RHEA:15349]
  Location: Cytoplasm
  Evidence for the pathway: by sequence model

Sub-pathway: N(2)-acetyl-L-ornithine from L-glutamate
Step 2 of 4: Acetylglutamate kinase, gene argB (MM_1220), UniProt Q8PXJ8, EC 2.7.2.8
  N-acetyl-L-glutamate + ATP = N-acetyl-L-glutamyl 5-phosphate + ADP [RHEA:14629]
  Location: Cytoplasm
  Evidence for the pathway: by sequence model
Step 3 of 4: N-acetyl-gamma-glutamyl-phosphate reductase, gene argC (MM_0476), UniProt Q8PZL6, EC 1.2.1.38
  N-acetyl-L-glutamate 5-semialdehyde + phosphate + NADP(+) = N-acetyl-L-glutamyl 5-phosphate + NADPH + H(+) [RHEA:21588]
  Location: Cytoplasm
  Function: Catalyzes the NADPH-dependent reduction of N-acetyl-5-glutamyl phosphate to yield N-acetyl-L-glutamate 5-semialdehyde.
  Evidence for the pathway: by sequence model
Step 4 of 4: Acetylornithine aminotransferase, gene argD (MM_1406), UniProt Q8PX16, EC 2.6.1.11
  N(2)-acetyl-L-ornithine + 2-oxoglutarate = N-acetyl-L-glutamate 5-semialdehyde + L-glutamate [RHEA:18049]
  Cofactors: pyridoxal 5'-phosphate
  Location: Cytoplasm
  Evidence for the pathway: by sequence model

Sub-pathway: carbamoyl phosphate from bicarbonate
Step 1 of 1: Carbamoyl phosphate synthase small chain, gene carA (MM_0039), UniProt Q8Q0U4, EC 6.3.5.5
  hydrogencarbonate + L-glutamine + 2 ATP + H2O = carbamoyl phosphate + L-glutamate + 2 ADP + phosphate + 2 H(+) [RHEA:18633]
  L-glutamine + H2O = L-glutamate + NH4(+) [RHEA:15889]
  Evidence for the pathway: by sequence model
Step 1 of 1: Carbamoyl phosphate synthase large chain, gene carB (MM_0038), UniProt P58944, EC 6.3.4.16, 6.3.5.5
  hydrogencarbonate + L-glutamine + 2 ATP + H2O = carbamoyl phosphate + L-glutamate + 2 ADP + phosphate + 2 H(+) [RHEA:18633]
  hydrogencarbonate + NH4(+) + 2 ATP = carbamoyl phosphate + 2 ADP + phosphate + 2 H(+) [RHEA:18029]
  Cofactors: Mg(2+), Mn(2+)
  Function: Large subunit of the glutamine-dependent carbamoyl phosphate synthetase (CPSase). CPSase catalyzes the formation of carbamoyl phosphate from the ammonia moiety of glutamine, carbonate, and phosphate donated by ATP, constituting the first step of 2 biosynthetic pathways, one leading to arginine and/or urea and the other to pyrimidine nucleotides. The large subunit (synthetase) binds the substrates ammonia (free or transferred from glutamine from the small subunit), hydrogencarbonate and ATP and carries out an ATP-coupled ligase reaction, activating hydrogencarbonate by forming carboxy phosphate which reacts with ammonia to form carbamoyl phosphate.
  Evidence for the pathway: by sequence model

Sub-pathway: L-arginine from L-ornithine and carbamoyl phosphate
Step 1 of 3: Ornithine carbamoyltransferase, gene argF (MM_0145), UniProt Q8Q0J1, EC 2.1.3.3
  carbamoyl phosphate + L-ornithine = L-citrulline + phosphate + H(+) [RHEA:19513]
  Location: Cytoplasm
  Function: Reversibly catalyzes the transfer of the carbamoyl group from carbamoyl phosphate (CP) to the N(epsilon) atom of ornithine (ORN) to produce L-citrulline.
  Evidence for the pathway: by sequence model
Step 2 of 3: Argininosuccinate synthase, gene argG (MM_0037), UniProt Q8Q0U5, EC 6.3.4.5
  L-citrulline + L-aspartate + ATP = 2-(N(omega)-L-arginino)succinate + AMP + diphosphate + H(+) [RHEA:10932]
  Location: Cytoplasm
  Evidence for the pathway: by sequence model
Step 3 of 3: Argininosuccinate lyase, gene argH (MM_2307), UniProt Q8PUM6, EC 4.3.2.1
  2-(N(omega)-L-arginino)succinate = fumarate + L-arginine [RHEA:24020]
  Location: Cytoplasm
  Evidence for the pathway: by sequence model
